Staphylococcus aureus N315 (BioModels MODEL2007150001): Thiamine metabolism
Organism: Staphylococcus aureus
9 reactions and 9 genes.
The model assigns no subsystems; reactions are grouped by the KEGG pathway of their KEGG reaction, so a group may be only a fragment of its pathway.

reaction | equation | compartment | EC | gene rule | PMID
R03471: ATP:4-amino-5-hydroxymethyl-2-methylpyrimidine 5-phosphotransferase | ATP + 4-Amino-5-hydroxymethyl-2-methylpyrimidine <-> ADP + 4-Amino-2-methyl-5-(phosphooxymethyl)pyrimidine | cytosol | 2.7.1.49 | SA1896 | -
R04509: ATP:4-amino-2-methyl-5-phosphomethylpyrimidine phosphotransferase | ATP + 4-Amino-2-methyl-5-(phosphooxymethyl)pyrimidine <-> ADP + 4-Amino-5-hydroxymethyl-2-methylpyrimidine diphosphate | cytosol | 2.7.4.7 | SA1896 | -
R03223: 2-Methyl-4-amino-5-hydroxymethylpyrimidine-diphosphate:4-methyl-5- | 4-Amino-5-hydroxymethyl-2-methylpyrimidine diphosphate + 4-Methyl-5-(2-phosphooxyethyl)thiazole <-> Diphosphate + Thiamin monophosphate | cytosol | 2.5.1.3 | SA1894 | -
R02135: thiamin phosphatase, extracellular | Thiamine + Orthophosphate <-> Thiamin monophosphate + H2O | cytosol | 3.1.3.1, 3.1.3.2, 3.1.3.100 | SA2420 or SA1064 | -
R03472: rxn02485 | 4-Amino-5-hydroxymethyl-2-methylpyrimidine <-> Aminoimidazole ribotide | cytosol | 4.1.99.17 | - | -
R04448: ATP:4-methyl-5-(2-hydroxyethyl)-thiazole 2-phosphotransferase | ATP + 5-(2-Hydroxyethyl)-4-methylthiazole <-> ADP + 4-Methyl-5-(2-phosphooxyethyl)thiazole | cytosol | 2.7.1.50 | SA1895 | -
R00619: ATP:thiamin pyrophosphotransferase | ATP + Thiamine <-> AMP + Thiamin diphosphate | cytosol | 2.7.6.2 | SA1066 | -
R00616: ATP:thiamin pyrophosphotransferase | ATP + Thiamin diphosphate <-> ADP + Thiamin triphosphate | cytosol | 2.7.4.15 | - | -
R07460: L-cysteine:[ThiI] sulfurtransferase | [Enzyme]-cysteine + L-Cysteine <-> [Enzyme]-S-sulfanylcysteine + L-Alanine | cytosol | 2.8.1.7 | SA0776 or SA1450 or SA1538 | -

Genes: SA1894, SA1896, SA1895, SA1066, SA0776, SA1450, SA1538, SA2420, SA1064